Fatty acid biosynthesis in Salmonella paratyphi C (strain RKS4594)

Class: Lipid metabolism

Member: Acyl carrier protein, gene acpP (SPC_2552), UniProt C0Q798
  Location: Cytoplasm
  Function: Carrier of the growing fatty acid chain in fatty acid biosynthesis.
  Evidence for the pathway: by sequence model
Member: 3-hydroxydecanoyl-[acyl-carrier-protein] dehydratase, gene fabA (SPC_2682), UniProt C0Q8D8, EC 4.2.1.59, 5.3.3.14
  a (3R)-hydroxyacyl-[ACP] = a (2E)-enoyl-[ACP] + H2O [RHEA:13097]
  (3R)-hydroxydecanoyl-[ACP] = (2E)-decenoyl-[ACP] + H2O [RHEA:41860]
  (2E)-decenoyl-[ACP] = (3Z)-decenoyl-[ACP] [RHEA:23568]
  Location: Cytoplasm
  Function: Necessary for the introduction of cis unsaturation into fatty acids. Catalyzes the dehydration of (3R)-3-hydroxydecanoyl-ACP to E-(2)-decenoyl-ACP and then its isomerization to Z-(3)-decenoyl-ACP. Can catalyze the dehydratase reaction for beta-hydroxyacyl-ACPs with saturated chain lengths up to 16:0, being most active on intermediate chain length.
  Evidence for the pathway: by sequence model
